ferumoxtran-10
Mus musculus, Comparative Toxicogenomics Database, MeSH C097921

Ferumoxtran-10 results in increased secretion of protein:
- Il10 (PMID 16380168)

Ferumoxtran-10 results in decreased secretion of protein:
- Il12b (PMID 16380168)
